A drug group

Name of this drug group: Imagabalin
KEGG drug group DG01492

Members:
  D09627  Imagabalin (USAN/INN)
  D09628  Imagabalin hydrochloride (USAN)
